S-adenosyl-L-methionine biosynthesis

Organism: Saccharomyces cerevisiae S288C
Source: YeastPathways SGD 22.5

Steps:
1. ATP + L-methionine + H2O => S-adenosyl-L-methionine + phosphate + diphosphate (EC 2.5.1.6; S-ADENMETSYN-RXN)
   enzyme: methionine adenosyltransferase, encoded by SAM2 (YDR502C); evidence: experimental. Note: S-Adenosylmethionine synthetase 2 is one of two S. cerevisiae enzymes that catalyzes the formation of S-adenosylmethionine. Each enzyme is active independently. [PMID 9409150, 3072475, 1903502]
   enzyme: methionine adenosyltransferase, encoded by SAM1 (YLR180W); cofactors: Mg2+, K+; activated by S-adenosyl-L-methionine; inhibited by GTP (competitive), triphosphate (competitive), cycloleucine (competitive), (2S)-2-aminohex-4-ynoate (competitive), diphosphate (competitive), S-adenosyl-L-methionine, trifluoromethionine (competitive); evidence: experimental. Note: S-Adenosylmethionine synthetase 1 is one of two S. cerevisiae enzymes that catalyzes the formation of S-adenosylmethionine. Each enzyme is active independently. [PMID 9409150, 4552214, 3316224, 194884, 1903502]

Genes (2): SAM2, SAM1

Identifier: SAM-PWY
Synonyms: S-adenosylmethionine biosynthesis
Pathway class: Cofactor, Carrier, and Vitamin Biosynthesis
Part of: superpathway of methionine salvage pathway
Linked pathways: S-adenosyl-L-methionine -> spermine biosynthesis -> spermidine biosynthesis I -> S-adenosyl-L-methionine cycle II; L-methionine -> methionine biosynthesis
References: PMID 9409150
